MNXR185002: activated protein C (thrombin-activated peptidase)

Reaction: 2 Peptides-holder (MNXM1091371) = a factor VIIIa (MNXM7346) + H2O (WATER)
Mass and charge balanced.
EC numbers: 3.4.21.69 (activated protein C (thrombin-activated peptidase))

The same reaction in each source database:
- ModelSEED rxn43166: H2O + Factor-VIIIa = H+ + 2 Peptides-holder
